gluconolactonase
EC 3.1.1.17
Class: Hydrolases > Acting on ester bonds > Carboxylic-ester hydrolases
Systematic name: D-glucono-1,5-lactone lactonohydrolase
Also called: lactonase; aldonolactonase; glucono-delta-lactonase; gulonolactonase

Reaction
  D-glucono-1,5-lactone + H2O = D-gluconate

Reactions in KEGG
  L-Gulono-1,4-lactone + H2O <=> L-Gulonate (R02933)
  epsilon-Caprolactone + H2O <=> 6-Hydroxyhexanoic acid (R03751)
  Dehydroascorbate + H2O <=> (4R,5S)-4,5,6-Trihydroxy-2,3-dioxohexanoate (R04785)
  D-Glucono-1,5-lactone + H2O <=> D-Gluconic acid (R01519)

Substrates
  D-glucono-1,5-lactone; H2O

Products
  D-gluconate

Pathways
  Pentose phosphate pathway (map00030)
  Ascorbate and aldarate metabolism (map00053)
  Caprolactam degradation (map00930)
  Metabolic pathways (map01100)
  Biosynthesis of secondary metabolites (map01110)
  Microbial metabolism in diverse environments (map01120)

Comment
  Acts on a wide range of hexose-1,5-lactones. The hydrolysis of L-gulono-1,5-lactone was previously listed separately.

Orthologs
  gluconolactonase (gnl, RGN, K01053): human RGN

History
  EC 3.1.1.17 created 1961 (EC 3.1.1.18 created 1961, incorporated 1982)

References
  BRODIE AF and LIPMANN F. Identification of a gluconolactonase. J Biol Chem 212:677-85 (1955) PMID:14353869
  Bublitz C and Lehninger AL. The role of aldonolactonase in the conversion of L-gulonate to L-ascorbate. Biochim Biophys Acta 47:288-297 (1961)
  Suzuki K et al. Soluble lactonase. Identity of lactonase I and aldonolactonase with gluconolactonase. J Biochem (Tokyo) 49:448-449 (1961)
